LtbR - Corynebacteriaceae
Corynebacteriaceae, RegPrecise 3

Biological process: Tryptophan biosynthesis; Leucine biosynthesis
Regulator family: IclR
Regulator type: Transcription factor
Regulation mode: repressor
Genomes: Corynebacterium efficiens YS-314 (11 genes); Corynebacterium glutamicum ATCC 13032 (6 genes); Corynebacterium diphtheriae NCTC 13129 (6 genes); Corynebacterium jeikeium K411 (5 genes); Corynebacterium urealyticum DSM 7109 (5 genes); Corynebacterium aurimucosum ATCC 700975 (5 genes); Corynebacterium amycolatum SK46 (3 genes); Corynebacterium kroppenstedtii DSM 44385 (3 genes)
Most common sites: AATCCCACTCTTTGGGACA, CGTTTCGCTTCATGGGATA, TGTCCCACACAGTGGACTG, AAGCCCCATTAATGAGTTG, CTTCCCATTAAATGGGATA, CGTTTCATATCATGGGATT

Regulated gene orthologs, most conserved first:
- leuB (3-isopropylmalate dehydrogenase (EC 1.1.1.85)): 7 of 8 genomes (CE1383, cg1453, DIP1105, jk1288, cur_0764, cauri_1136, ckrop_1234)
- leuC (3-isopropylmalate dehydratase large, subunit (EC 4.2.1.33)): 7 of 8 genomes (CE1427, cg1487, DIP1127, jk1221, cur_0774, cauri_1155, CORAM0001_0736)
- ltbR (Leucine and tryptophan biosynthesis transcriptional regulator LtbR, IclR family): 6 of 8 genomes (CE1426, cg1486, DIP1126, jk1222, cur_0773, CORAM0001_0735)
- leuD (3-isopropylmalate dehydratase, small subunit (EC 4.2.1.33)): 6 of 8 genomes (CE1428, cg1488, DIP1128, jk1220, cur_0775, CORAM0001_0737)
- ilvC (Ketol-acid reductoisomerase (EC 1.1.1.86)): 5 of 8 genomes (DIP1100, jk1298, cur_0755, cauri_1132, ckrop_1237)
- cg1658 (Putative leucine permease): 4 of 8 genomes (CE1595, cg1658, cauri_1287, ckrop_0883)
- trpE (Anthranilate synthase, aminase component (EC 4.1.3.27)): 2 of 8 genomes (CE2868, cg3359)
- leuA (2-isopropylmalate synthase): 2 of 8 genomes (DIP0266, cauri_0182)
- trpG (Anthranilate synthase, amidotransferase component (EC 4.1.3.27)): 1 of 8 genomes (CE2869)
- trpD (Anthranilate phosphoribosyltransferase (EC 2.4.2.18)): 1 of 8 genomes (CE2870)
- trpCF (Indole-3-glycerol phosphate synthase (EC 4.1.1.48) / Phosphoribosylanthranilate isomerase (EC 5.3.1.24)): 1 of 8 genomes (CE2871)
- trpB (Tryptophan synthase beta chain (EC 4.2.1.20)): 1 of 8 genomes (CE2872)
- trpA (Tryptophan synthase alpha chain (EC 4.2.1.20)): 1 of 8 genomes (CE2873)
